MNXR142488: Galactarate transport via proton symport

Reaction: 2 PMF [side 1] + galactarate [side 1] = 2 PMF [side 2] + galactarate [side 2]
Mass and charge balanced. Transport between compartments.
Compounds:
- PMF (MNXM01; mnx:PMF), H, charge 1, SMILES [H+]
- galactarate (MNXM1107694; chebi:16537), C6H8O8, charge -2, SMILES O=C([O-])[C@@H](O)[C@H](O)[C@H](O)[C@@H](O)C(=O)[O-]

The same reaction in each source database:
- ModelSEED rxn12599 (Galactarate transport via proton symport): 2 H+ [outside] + Mucic acid [outside] = 2 H+ [inside] + Mucic acid [inside]
